Target: M5 receptor
Class: G protein-coupled receptor
Family: Acetylcholine receptors (muscarinic)
Genes: human CHRM5; mouse Chrm5; rat Chrm5

Ligands:
Endogenous: acetylcholine (agonist, full agonist; pKi 6.1; human; PMID 12235229)
Approved drug: bethanechol (agonist, non-selective; human; PMID 7620715)
Approved drug: carbachol (agonist, full agonist; pKi 4.9; human; PMID 10323594, 16002459, 27461343)
Approved drug: methacholine (agonist, non-selective; human; PMID 7620715)
Approved drug: pilocarpine (agonist, partial agonist; pKi 5.0; human; PMID 16002459, 27461343, 7616422)
Approved drug: xanomeline (agonist, partial agonist; pKi 6.7-7.4; human; PMID 9884068, 10323594, 16002459, 36782010)
Approved drug: amiodarone (allosteric modulator, positive; pKB 7.2; human; PMID 20348203)
Approved drug: aclidinium (antagonist, non-selective; pKi 9.9; human; PMID 21036042)
Approved drug: amitriptyline (antagonist; pKi 7.8; human; PMID 8100134)
Approved drug: atropine (antagonist; pKi 8.3-9.3; human; PMID 11303071, 27085897, 10374898)
Approved drug: atropine (antagonist; pKi 9.4; rat; PMID 1325587)
Approved drug: biperiden (antagonist, non-selective; pKd 8.2; human; PMID 1346637)
Approved drug: darifenacin (antagonist, non-selective; pKi 7.9-8.6; human; PMID 11303071, 20590605, 9671109)
Approved drug: dosulepin (antagonist; pKi 7.0; human; PMID 8100134)
Approved drug: glycopyrrolate (antagonist; pKi 8.9-9.9; human; PMID 21036043, 22854200)
Approved drug: ipratropium (antagonist; pKi 8.8; human; PMID 11303071)
Approved drug: oxybutynin (antagonist, non-selective; pKi 7.9; human; PMID 22243489, 20590605)
Approved drug: pirenzepine (antagonist; pKi 7.1; rat; PMID 1325587)
Approved drug: pirenzepine (antagonist, non-selective; pKi 6.8-7.1; human; PMID 7925952, 9113359, 2043926)
Approved drug: revefenacin (antagonist; pKi 8.2; human; PMID 29736245)
Approved drug: scopolamine (antagonist, non-selective; pKi 8.7; human; PMID 1346637)
Approved drug: solifenacin (antagonist, non-selective; pKi 7.2; human; PMID 20590605)
Approved drug: tiotropium (antagonist, non-selective; pKi 9.8-10.2; human; PMID 22854200, 21036042)
Approved drug: tolterodine (antagonist, non-selective; pKi 8.5-8.8; human; PMID 20590605, 9671109)
Approved drug: tropicamide (antagonist, non-selective; pKi 6.4; human; PMID 27085897)
Approved drug: umeclidinium (antagonist, non-selective; pKi 9.9; human; PMID 23435542)
(+)-aceclidine (agonist, full agonist; pEC50 5.5; human; PMID 8968358)
(-)-aceclidine (agonist, partial agonist; pEC50 5.1; human; PMID 8968358)
McN-A-343 (agonist, partial agonist; pKi 4.9; human; PMID 7620715)
NNC 11-1314 (agonist, full agonist; pKi 7.8; human; PMID 11504829)
NNC 11-1585 (agonist, full agonist; pKi 8.3; human; PMID 11504829)
NNC 11-1607 (agonist, full agonist; pKi 8.2; human; PMID 11504829)
[3H]acetylcholine (agonist; human)
[3H]iperoxo (agonist; pKd 8.3; human; PMID 24863257)
arecoline (agonist, non-selective; human; PMID 7620715, 32717485)
iperoxo (agonist, non-selective; human; PMID 24863257)
milameline (agonist, partial agonist; pKi 5.4; human; PMID 10323594)
sabcomeline (agonist, partial agonist; pKi 7.1; human; PMID 10323594)
N-benzyl brucine (allosteric modulator, negative; pKd 3.7; human; PMID 9495826)
N-benzyl brucine (allosteric modulator, neutral; pKd 3.7; human; PMID 9495826)
ML375 (allosteric modulator, negative, selective; pKB 6.2-6.6; human; PMID 24164599, 27461343, 34351123)
ML380 (allosteric modulator, positive; pKB 4.8; human; PMID 25147929, 27461343)
N-chloromethyl-brucine (allosteric modulator, negative; pKd 4.4; human; PMID 9495826)
VU0119498 (allosteric modulator, positive; pEC50 5.4; human; PMID 19438238)
VU0238429 (allosteric modulator, positive; pEC50 5.9; human; PMID 19438238)
VU6007678 (allosteric modulator, positive; human; PMID 29683647, 39975287)
brucine (allosteric modulator, negative; pKd 2.9; human; PMID 9495826)
brucine N-oxide (allosteric modulator, negative; pKd 2.3; human; PMID 9495826)
brucine N-oxide (allosteric modulator, positive; pKd 2.3; human; PMID 9495826)
strychnine (allosteric modulator, negative; pKd 3.6; human; PMID 7651370)
(S)-dimetindene (antagonist; pKi 6.1; human; PMID 12593665)
4-DAMP (antagonist; pKi 8.9; rat; PMID 1325587)
4-DAMP (antagonist; pKi 9.0; human; PMID 1994002)
p-F-HHSiD (antagonist; pKi 6.3; human; PMID 8759038)
AE9C90CB (antagonist, non-selective; pKi 9.5; human; PMID 20590605)
AFDX384 (antagonist; pKi 6.3; human; PMID 1994002)
AQ-RA 741 (antagonist, non-selective; pKi 6.1-7.8; human; PMID 1994002, 9671109)
ML381 (antagonist, selective; pKi 6.3; human; PMID 24692176)
UH-AH 37 (antagonist, non-selective; pKi 8.3; human; PMID 2043926, 9671109)
VU0255035 (antagonist; pKi 5.6; human; PMID 19407080)
[3H]N-methyl scopolamine (antagonist; pKd 9.3-9.7; human; PMID 7687290, 12235229, 11303071, 16369696, 9846649, 31772027, 7562472)
[3H]QNB (antagonist; pKd 10.2-10.7; human; PMID 7562472)
guanylpirenzepine (antagonist; pKd 6.8; unknown; PMID 7808421)
hexahydrodifenidol (antagonist; pKi 7.1; human; PMID 2704370)
hexahydrosiladifenidol (antagonist; pKi 6.8-7.2; human; PMID 8759038, 2704370)
hexahydrosiladifenidol (antagonist; pKi 7.4; rat; PMID 1325587)
hexocyclium (antagonist; pKi 8.4; human; PMID 2704370)
himbacine (antagonist, non-selective; pKi 5.4-6.5; human; PMID 7925952, 1331410, 1994002)
lithocholylcholine (antagonist; pKi 5.2; human; PMID 12235229)
methoctramine (antagonist, non-selective; pKi 6.3-7.2; human; PMID 8759038, 2704370, 1994002, 9113359)
muscarinic toxin 3 (antagonist; pKi 6.0; human; PMID 7925952)
muscarinic toxin 7 (antagonist, non-selective; pKi 5.0; human; PMID 10799315)
otenzepad (antagonist; pKi 5.7; rat; PMID 1325587)
otenzepad (antagonist; pKi 5.6; human; PMID 2704370)
silahexocyclium (antagonist; pKi 8.7; human; PMID 2704370)
tripitramine (antagonist; pKi 7.5; human; PMID 7805774)